Pathway: riboflavin biosynthesis
Organism: Salmonella paratyphi C (strain RKS4594)

Class: Cofactor biosynthesis

Sub-pathway: 2-hydroxy-3-oxobutyl phosphate from D-ribulose 5-phosphate
Step 1 of 1: 3,4-dihydroxy-2-butanone 4-phosphate synthase, gene ribB (SPC_3271), UniProt C0PYW8, EC 4.1.99.12
  D-ribulose 5-phosphate = (2S)-2-hydroxy-3-oxobutyl phosphate + formate + H(+) [RHEA:18457]
  Cofactors: Mg(2+), Mn(2+)
  Function: Catalyzes the conversion of D-ribulose 5-phosphate to formate and 3,4-dihydroxy-2-butanone 4-phosphate.
  Evidence for the pathway: by sequence model

Sub-pathway: riboflavin from 2-hydroxy-3-oxobutyl phosphate and 5-amino-6-(D-ribitylamino)uracil
Step 1 of 2: 6,7-dimethyl-8-ribityllumazine synthase, gene ribH (SPC_0429), UniProt C0Q7U2, EC 2.5.1.78
  (2S)-2-hydroxy-3-oxobutyl phosphate + 5-amino-6-(D-ribitylamino)uracil = 6,7-dimethyl-8-(1-D-ribityl)lumazine + phosphate + 2 H2O + H(+) [RHEA:26152]
  Evidence for the pathway: by sequence model
